# Gal-B2-dPEG24
Type: peptide

Targets:
1. GAL1 receptor [GALR1] (agonist; pKi 8.9; human; PMID 23259957)
2. GAL2 receptor [GALR2] (agonist; pKi 7.9; human; PMID 23259957)